Brucella triggers inflammatory responses
Brucella mediates autophagy, inflammation, and apoptosis to escape host killing. Yaqiong Qin, et al. Front Cell Infect Microbiol. 2024;14(NA). PMC11537862, F2

Brucella triggers inflammatory responses. VceC binds to the ER chaperone immunoglobulin GRP78 to trigger ER stress, activates the IRE1α, translocates TRAF2 to the ER membrane, and activates the NF-κB pathway with the support of the signaling molecules NOD1, NOD2, and the adaptor protein RIP2, inducing an inflammatory response. AIM2 recognizes Brucella DNA in the presence of the guanylate-binding protein GBP and activates the inflammatory response of the caspase-1 pathway. During ER stress, IRE1α is activated to recruit TXNIP and NLRP3 in mitochondria to participate in mitochondrial ROS. At the same time, NLRP3 activates Caspase-2 to make the BH3 protein Bid a truncated active form, induces the release of DNA from mitochondria, and DNA interacts with NLRP3 to activate the inflammatory response of the Caspase-1 pathway. Other pathogen-associated molecular patterns (PAMPs) of Brucella, such as LPS, major outer membrane proteins, and lipoproteins, trigger inflammatory responses via the TLR pathway

Automatic matches of the figure's words to Homo sapiens gene names (unchecked): TXNIP, TRAF2, NOD2, BID, AIM2, NLRP3, MYD88
